NNK/NNN to PI3K signaling pathway
KEGG network element N01350, Homo sapiens
Type: Env factor

[Definition]
(NNK,NNN) -> CHRNA9 -> PI3K -> PIP3 -> AKT -> (ESR1/2,AP1) => (CHRNA9,CCND3)

[Steps]
Step 1: (NNK,NNN) ((4-(N-Nitrosomethylamino)-1-(3-pyridyl)-1-butanone, N'-Nitrosonornicotine)) activates CHRNA9.
Step 2: CHRNA9 activates PI3K (PIK3CA, PIK3CB, PIK3CD).
Step 3: PI3K leads to PIP3 (Phosphatidylinositol-3, 4, 5-trisphosphate).
Step 4: PIP3 activates AKT (AKT1, AKT2, AKT3).
Step 5: AKT activates (ESR1/2,AP1) ((ESR1, ESR2, (FOS, JUN))).
Step 6: (ESR1/2,AP1) induces expression of (CHRNA9,CCND3).

[Perturbants]
* C16453 (NNK)  4-(N-Nitrosomethylamino)-1-(3-pyridyl)-1-butanone
* C16452 (NNN)  N'-Nitrosonornicotine

[Metabolites]
* Phosphatidylinositol-3,4,5-trisphosphate (C05981)

[Genes]
* CHRNA9; cholinergic receptor nicotinic alpha 9 subunit (GeneID 55584)
* PIK3CA; phosphatidylinositol-4,5-bisphosphate 3-kinase catalytic subunit alpha (GeneID 5290)
* PIK3CB; phosphatidylinositol-4,5-bisphosphate 3-kinase catalytic subunit beta (GeneID 5291)
* PIK3CD; phosphatidylinositol-4,5-bisphosphate 3-kinase catalytic subunit delta (GeneID 5293)
* AKT1; AKT serine/threonine kinase 1 (GeneID 207)
* AKT2; AKT serine/threonine kinase 2 (GeneID 208)
* AKT3; AKT serine/threonine kinase 3 (GeneID 10000)
* ESR1; estrogen receptor 1 (GeneID 2099)
* ESR2; estrogen receptor 2 (GeneID 2100)
* FOS; Fos proto-oncogene, AP-1 transcription factor subunit (GeneID 2353)
* JUN; Jun proto-oncogene, AP-1 transcription factor subunit (GeneID 3725)
* CCND3; cyclin D3 (GeneID 896)

[Network maps]
* PI3K signaling (cancer) (nt06214)

[Pathways]
* Chemical carcinogenesis - receptor activation (hsa05207)

[Diseases]
* Breast cancer (H00031)

[References]
* Lee CH et al. Crosstalk between nicotine and estrogen-induced estrogen receptor activation induces alpha9-nicotinic acetylcholine receptor expression in human breast cancer cells. Breast Cancer Res Treat 129:331-45 (2011) doi:10.1007/s10549-010-1209-0
* Gankhuyag N et al. The Role of Nitrosamine (NNK) in Breast Cancer Carcinogenesis. J Mammary Gland Biol Neoplasia 22:159-170 (2017) doi:10.1007/s10911-017-9381-z
* Wu CH et al. Nicotinic acetylcholine receptor-based blockade: applications of molecular targets for cancer therapy. Clin Cancer Res 17:3533-41 (2011) doi:10.1158/1078-0432.CCR-10-2434
